Reaction: CDP + Thioredoxin = dCDP + Thioredoxin disulfide + H2O
Mass and charge balanced.

The same reaction in each source database:
- KEGG: dCDP + Thioredoxin disulfide + H2O <=> Thioredoxin + CDP

Names: 2'-deoxycytidine diphosphate:oxidized-thioredoxin 2'-oxidoreductase; ribonucleoside-diphosphate reductase
EC numbers: 1.17.4.1 (ribonucleoside-diphosphate reductase)
Source identifiers: KEGG R02024
MetaNetX MNXR146327
